ar-turmerone
Homo sapiens, Comparative Toxicogenomics Database, MeSH C078098

Ar-turmerone results in increased expression of mRNA:
- BAX, TP53 (PMID 19250610)
- ABCB1 (PMID 22181075)
- CYP1A1 (PMID 29191726)

Ar-turmerone results in increased activity of protein:
- AHR (PMID 29191726)
- CASP3 (PMID 19250610)

Ar-turmerone results in increased expression of protein:
- BAX, TP53 (PMID 19250610)

Ar-turmerone binds to protein:
- PPARG (PMID 15713005)

Interactions in context:
- ar-turmerone inhibits the reaction [Tetrachlorodibenzodioxin results in increased activity of AHR protein] (PMID 29191726)
- ar-turmerone inhibits the reaction [Tetrachlorodibenzodioxin results in increased expression of CYP1A1 mRNA] (PMID 29191726)
